Reaction: 2 H(+) + 2 Ferrocytochrome c + fumarate = succinate + 2 Ferricytochrome c
Mass and charge balanced.
Compounds:
- H(+) (MNXM1; mnx:PROTON), H, charge 1, SMILES [H+]
- Ferrocytochrome c (MNXM731957; keggC:C00126), C42H44FeN8O8S2*4, charge 0, SMILES [*]NC(=O)[C@H](CSC(C)C1=C(C)/C2=C/C3=C(C(C)SC[C@H](NC([*])=O)C(=O)N[*])C(C)=C4/C=C5\N=C(/C=C6C(/CCC(=O)O)=C(C)/C(=C/C1=N2)N/6[Fe]N43)C(CCC(=O)O)=C5C)NC([*])=O
- fumarate (MNXM737340; chebi:29806), C4H2O4, charge -2, SMILES O=C([O-])/C=C/C(=O)[O-]
- succinate (MNXM25; chebi:30031), C4H4O4, charge -2, SMILES O=C([O-])CCC(=O)[O-]
- Ferricytochrome c (MNXM731952; keggC:C00125), C42H44FeN8O8S2*4, charge 1, SMILES [*]NC(=O)[C@H](CSC(C)C1=C(C)/C2=C/C3=C(C(C)SC[C@H](NC([*])=O)C(=O)N[*])C(C)=C4/C=C5\N=C(/C=C6C(/CCC(=O)O)=C(C)/C(=C/C1=N2)N/6[Fe+]N43)C(CCC(=O)O)=C5C)NC([*])=O

The same reaction in each source database:
- KEGG: Succinate + 2 Ferricytochrome c <=> Fumarate + 2 Ferrocytochrome c

Names: succinate:ferricytochrome-c oxidoreductase; fumarate reductase (cytochrome)
EC numbers: 1.3.2.4 (fumarate reductase (cytochrome))
Source identifiers: KEGG R13137
MetaNetX MNXR199188
